S-ubiquitinyl-E3-independent-E2-Cys (cpd36905) in ModelSEED biochemistry

formula C5H9N2O2R3S, charge 2; SMILES *[NH2+]CC(=O)SC[C@H]([NH2+]*)C(*)=O

Synonyms: an [(E3-independent) E2 ubiquitin-conjugating enzyme]-S-ubiquitinyl-L-cysteine; an [(E3-independent) ubiquitin-conjugating enzyme E2]-S-ubiquitinyl-L-cysteine

MetaCyc S-ubiquitinyl-E3-independent-E2-Cys

Formed in:
- S-ubiquitinyl-UAP-E1-L-cysteine <=> S-ubiquitinyl-E3-independent-E2-Cys (rxn45163)
Consumed in:
- Protein-L-lysine + S-ubiquitinyl-E3-independent-E2-Cys <=> H+ + L-Cysteine-Desulfurases + PROTEIN-N-UBIQUITYL-LYSINE (rxn42877, EC 2.3.2.24)